Pathway figure: Roundabout signaling pathway involved in the pathogenesis of COPD by integrative bioinformatics analysis.
Paper: Roundabout signaling pathway involved in the pathogenesis of COPD by integrative bioinformatics analysis. Yuan-Zhen Lin, et al. Int J Chron Obstruct Pulmon Dis. 2019;14:2145-2162. PMC6756575, Figure 3
Possible Homo sapiens genes, matched automatically to the figure's text: F2RL3, FCRLA, ENPP2, DST, ECM2, EFS, HOXA2, HS3ST2, HTR2B, INMT, FDCSP, FGG, FIBIN, FOLH1, FOXE1, GFPT2, GNL3L, ADGRG6, EDNRB, LMF1, LRRC2, LTBP2, MAOB, MED21, MMP1, MPLKIP, MST1, MYCN, MYOC, HMCN1, OGN, OGT, PAX4, PFKFB3, PHLDA2, PLN, POSTN, PPIB, PRRG4, PRRT2, RAB23, RDH10, NR2F2, ROBO2, SBF2, SBSPON, SDC1, SLC20A2, ITM2A, ITPKC, ITPRIPL2, UBE3C, KRT16, KRT4, KRT7, RND1, LIF, AGER, AGR3, AKAP12, ANKMY2, ARHGAP26, ASPN, ATM, BCHE, S100A6, CBLN4, CIRBP, COMP, CRHR2, CSF3, CYP2E1, DNTTIP2, SUMO1, TANK, TMEM201, TNFRSF17, SLIT2, SMAD7, SOX4, SPAST, SPOPL, LDB2, ACTA2, SPPL2B, SRSF3, TSN, TSNAX, ZNF652, PDF, SPP1, PTX3, CHMP4B

Caption: PPI network of DEGs.Notes: Circles represent genes, lines represent the interaction of proteins between genes, and the results within the circle represent the structure of proteins.Abbreviations: PPI, protein–protein interaction; DEGs, differentially expressed genes.
